Pathway figure: Activation of the JAK-STAT pathway in plasmatocytes potentiates an immunosurveillant state in which plasmatocytes can distinguish self-tissue from parasitoid egg
Paper: Multifaceted Defenses Against Parasitoid Wasps in Diptera. Nathan T. Mortimer, et al. Annu Rev Genet. 2025 Nov;59(1). PMC12805944, F3
Automatic matches of the figure's words to Homo sapiens gene names (unchecked): UROD, JAK1, JAK2, JAK3, TYK2, SOAT1, STAT1, STAT2, STAT3, STAT4, STAT6, STAT5A, STAT5B, ADM, YME1L1, XPNPEP1

Caption: (a) Activation of the JAK-STAT pathway in plasmatocytes potentiates an immunosurveillant state in which plasmatocytes can distinguish self-tissue from parasitoid egg. This occurs via sensing and responding to PAMPs and suppressing immunity in response to sensing SAMPs including N-glycosylated ECM proteins. This results in plasmatocyte capsule formation around the parasitoid egg and protects self-tissue from immune damage. (b) Lamellocytes form an external capsule around the plasmatocyte inner cell layer. The lamellocytes produce melanin, leading to capsule melanization followed by capsule consolidation and pathogen killing. Abbreviations: ECM, extracellular matrix; JAK-STAT, Janus kinase–signal transducer and activator of transcription; PAMP, pathogen-associated molecular pattern; SAMP, self-associated molecular pattern; UPD, unpaired. Figure adapted from images created in BioRender; Mortimer, N. 2025, https://BioRender.com/7jb86sn
